Organism: Bacillus licheniformis DSM 13
Source: RegPrecise 3
Regulator type: Transcription factor
Regulation mode: activator
Size: 7 genes in 2 operons
Method: comparative genomics reconstruction; positions are relative to the first gene's start codon

Regulated operons:
Operon yteP-rhiN2-yteS-yteT-yteU
  Site: TCATTT-(13)-TCATTT at -139 (score 8.2)
  yteP (BLi03166): Predicted unsaturated rhamnogalacturonyl ABC transporter, permease component 1
  rhiN2 (BLi03165): Rhamnogalacturonyl hydrolase (EC 3.2.1.172)
  yteS (BLi03164): putative lipoprotein required for rhamnogalaturonan degradation
  yteT (BLi03163): Putative dehydrogenase of rhamnogalaturonan degradation
  yteU (BLi03162): Putative membrane enzyme for rhamnogalaturonan degradation
Operon ytcP-ytcQ
  Site: TCATCT-(13)-TCTTTT at -208 (score 6.7)
  ytcP (BLi03169): Predicted unsaturated rhamnogalacturonyl ABC transporter, permease component 2
  ytcQ (BLi03168): Predicted unsaturated rhamnogalacturonyl ABC transporter, substrate-binding component

Regulon: RmgR regulon
Biological process: Rhamnogalacturonides utilization
Regulator family: AraC
Regulator locus tag: BLi03167
Regulog: RmgR - Bacillales
